gibberellin A53 + 2 2-oxoglutarate + 3 O2 + H(+) = gibberellin A20 + 2 succinate + 3 CO2 + 2 H2O
Rhea reaction RHEA:60796

Left side:
- gibberellin A53 [gibberellin A53(2−)]: CHEBI:143954; formula C20H26O5, charge -2; SMILES C=C1C[C@]23C[C@@]1(O)CC[C@H]2[C@]1(C)CCC[C@@](C)(C(=O)[O-])[C@H]1[C@@H]3C(=O)[O-]
- H(+) [hydron]: CHEBI:15378; formula H, charge 1; SMILES [H+]
- 2 x 2-oxoglutarate [2-oxoglutarate(2−)]: CHEBI:16810; formula C5H4O5, charge -2; SMILES O=C([O-])CCC(=O)C(=O)[O-]
- 3 x O2 [dioxygen]: CHEBI:15379; formula O2, charge 0; SMILES O=O
Right side:
- gibberellin A20 [gibberellin A20(1−)]: CHEBI:58526; formula C19H23O5, charge -1; SMILES C=C1C[C@]23C[C@@]1(O)CC[C@H]2[C@@]12CCC[C@@](C)(C(=O)O1)[C@H]2[C@@H]3C(=O)[O-]
- 2 x succinate [succinate(2−)]: CHEBI:30031; formula C4H4O4, charge -2; SMILES O=C([O-])CCC(=O)[O-]
- 2 x H2O [water]: CHEBI:15377; formula H2O, charge 0; SMILES O
- 3 x CO2 [carbon dioxide]: CHEBI:16526; formula CO2, charge 0; SMILES O=C=O
Reaction SMILES (left to right): [H][C@@]12CC[C@]3(O)C[C@]1(CC3=C)[C@@H](C(=O)[O-])[C@@]1([H])[C@@]2(C)CCC[C@@]1(C)C(=O)[O-].O=C([O-])CCC(=O)C(=O)[O-].O=C([O-])CCC(=O)C(=O)[O-].O=O.O=O.O=O.[H+]>>[H][C@@]12CC[C@]3(O)C[C@]1(CC3=C)[C@@H](C(=O)[O-])[C@@]1([H])[C@@]23CCC[C@@]1(C)C(=O)O3.O=C([O-])CCC(=O)[O-].O=C([O-])CCC(=O)[O-].O=C=O.O=C=O.O=C=O.[H]O[H].[H]O[H]
Status: approved, chemically balanced.
Gene Ontology function: GO:0045544 gibberellin 20-oxidase activity
Comment: Published in: Toyomasu T., Kawaide H., Sekimoto H., von Numers C., Phillips A.L., Hedden P., Kamiya Y. Cloning and characterization of a cDNA encoding gibberellin 20-oxidase from rice (Oryza sativa) seedlings. Physiol. Plantarum 99:111-118(1997). DOI:doi.org/10.1111/j.1399-3054.1997.tb03438.x Multi-step reaction: RHEA:60800 + RHEA:16033 + RHEA:60808

Enzymes curated in Swiss-Prot (10 proteins, 4 organisms):
- Arabidopsis thaliana (Mouse-ear cress): GA20OX3, Gibberellin 20 oxidase 3 (Q39112; physiological direction left-to-right; experimental; PMID:7630935); GA20OX5, Gibberellin 20 oxidase 5 (Q4PT02; physiological direction left-to-right; by similarity); GA20OX4, Gibberellin 20 oxidase 4 (Q9C955; physiological direction left-to-right; by similarity)
- Triticum aestivum (Wheat): GA20ox1D, Gibberellin 20 oxidase 1-D (O04705; physiological direction left-to-right; experimental; PMID:16160850); GA20ox1B, Gibberellin 20 oxidase 1-B (O04706; physiological direction left-to-right; by similarity); GA20ox1A, Gibberellin 20 oxidase 1-A (O04707; physiological direction left-to-right; by similarity)
- Oryza sativa subsp. indica (Rice): 20ox2, Gibberellin 20 oxidase 2 (P0C5H5; physiological direction left-to-right; by similarity)
- Oryza sativa subsp. japonica (Rice): GA20OX1, Gibberellin 20 oxidase 1 (P93771; physiological direction left-to-right; by similarity); GA20OX2, Gibberellin 20 oxidase 2 (Q0JH50; physiological direction left-to-right; by similarity); GA20OX3, Gibberellin 20 oxidase 3 (Q69LD8; physiological direction left-to-right; by similarity)

Literature: PMID:7765793, PMID:7630935
